Organism: Pseudomonas aeruginosa PAO1
Location: Cytoplasm (Probable)
General function: Involved in cellular amino acid biosynthetic process
Specific function: Acetyl-CoA + L-glutamate = CoA + N-acetyl-L- glutamate

## Reactions
Acetyl-CoA + L-Glutamic acid + L-Glutamate <=> N-Acetyl-L-alanine + Coenzyme A + Hydrogen ion + N-Acetylglutamic acid

## Metabolites
Acetyl-CoA; Coenzyme A; Hydrogen ion; L-Glutamate; N-Acetyl-L-alanine; N-Acetylglutamic acid

## Gene Ontology
Component: cell part; cytoplasm; intracellular part
Function: acetyl-CoA:L-glutamate N-acetyltransferase activity; acetyltransferase activity; acyltransferase activity; catalytic activity; N-acetyltransferase activity; transferase activity; transferase activity, transferring acyl groups; transferase activity, transferring acyl groups other than amino-acyl groups
Process: arginine biosynthetic process; arginine metabolic process; cellular amino acid and derivative metabolic process; cellular amino acid biosynthetic process; cellular amino acid metabolic process; cellular metabolic process; glutamine family amino acid metabolic process; metabolic process

Protein: Amino-acid acetyltransferase (argA, PA5204); also called N-acetylglutamate synthase, AGS, NAGS